MNXR169404: reaction in the MetaNetX namespace

Reaction: (-)-dehydrodiconiferyl acid (MNXM147621) + a quinone (MNXM740099) = (-)-dehydrodiconiferyl acid ketone (MNXM147622) + a quinol (MNXM56807)
Mass and charge balanced.
Compounds:
- (-)-dehydrodiconiferyl acid (MNXM147621; chebi:131932), C20H19O7, charge -1, SMILES COC1=CC([C@@H]2OC3=C(OC)C=C(/C=C/C(=O)[O-])C=C3[C@H]2CO)=CC=C1O
- a quinone (MNXM740099; chebi:132124), C6O2*4, charge 0, SMILES [*]C1=C([*])C(=O)C([*])=C([*])C1=O
- (-)-dehydrodiconiferyl acid ketone (MNXM147622; chebi:131933), C20H17O7, charge -1, SMILES COC1=CC([C@@H]2OC3=C(OC)C=C(/C=C/C(=O)[O-])C=C3[C@H]2C=O)=CC=C1O
- a quinol (MNXM56807; chebi:24646), C6H2O2*4, charge 0, SMILES [*]C1=C([*])C(O)=C([*])C([*])=C1O

The same reaction in each source database:
- Rhea 49844: (-)-dehydrodiconiferyl acid + a quinone = (-)-dehydrodiconiferyl acid ketone + a quinol
